Pathway figure: Effect of LIPUS on promoting drug delivery by opening the BBB
Paper: Neuroprotective Effects of Low-Intensity Pulsed Ultrasound in Chronic Traumatic Encephalopathy Induced by Repetitive Head Collisions: A Narrative Review. Min Zhang, et al. Biology (Basel). 2025 Sep;14(9). PMC12467377, F2
Candidate Homo sapiens genes, from OCR of the figure and alias matching: SIRT1, TLR4, BDNF

Caption: The effect of LIPUS on promoting drug delivery by opening the BBB. LIPUS with atorvastatin enhances angiogenesis in CTE by modulating the signaling pathways of VEGF, AKT, and eNOS. LIPUS with dexamethasone activates the GLUT1 signaling pathway, which further activates BDNF and its downstream targets, such as CaMKII and AKT, via TrkB and PI3K, thereby decreasing vasogenic edema. Resveratrol with LIPUS activates the SIRT signaling pathway to decrease edema and reduce pro-inflammatory mediators, thereby decreasing neuroinflammation. Paclitaxel activates the Wnt/beta-catenin to promote neuronal development, axonal regeneration, and synapse formation. Additionally, it can decrease TLR4 expression to reduce neural inflammation in CTE. Immunotherapy with LIPUS promotes the repair mechanism and decreases the inflammatory process
